SFKN-NH2
Type: peptide

Targets:
1. NPS receptor [NPSR1] (agonist, full agonist, selective; pEC50 8.5; human; PMID 28267583)
2. NPS receptor [NPSR1] (agonist, full agonist, selective; pEC50 6.9; human; PMID 28267583)
3. NPS receptor [Npsr1] (agonist, full agonist; pEC50 7.0; mouse; PMID 28267583)
4. NPS receptor [NPSR1] (agonist, full agonist; pEC50 6.0; human; PMID 28267583)